CLK3 (CDC-like kinase 3)
Signalling relations curated in SPIKE. Organism: Homo sapiens.

Interacts with: CLK2 (IP) [PMID 16189514]; YWHAG (Y2H) [PMID 15324660, 17145710]; RSRP1 (IP) [PMID 16189514]